(2,3-dihydroxybenzoylserine)3 (cpd26520) in ModelSEED biochemistry

formula C30H28N3O16, charge -1; SMILES O=C(N[C@@H](COC(=O)[C@H](COC(=O)[C@H](CO)NC(=O)c1cccc(O)c1O)NC(=O)c1cccc(O)c1O)C(=O)[O-])c1cccc(O)c1O; InChIKey NTWRWGRCGVKQNS-BZSNNMDCSA-M

Synonyms: N-(2,3-dihydroxybenzoyl)-L-serine trimer; O-3-{O-3-[N-(2,3-dihydroxybenzoyl)-L-seryl]-N-(2,3-dihydroxybenzoyl)-L-seryl}-N-(2,3-dihydroxybenzoyl)-L-serine

MetaCyc CPD0-2483; ChEBI 143020

Formed in:
- NADPH + 11 H+ + 2 ferric 2,3-dihydroxybenzoylserine => NADP + 2 Fe+2 + 2 (2,3-dihydroxybenzoylserine)3 (rxn26461, EC 1.16.1.9)
- H2O + Enterobactin => H+ + (2,3-dihydroxybenzoylserine)3 (rxn41151)
Consumed in:
- 2 H2O + (2,3-dihydroxybenzoylserine)3 => 2 H+ + 3 2,3-Dihydroxy-N-benzoyl-L-serine (rxn26462)
- H2O + (2,3-dihydroxybenzoylserine)3 => H+ + 2,3-Dihydroxy-N-benzoyl-L-serine + (2,3-dihydroxybenzoylserine)2 (rxn48021)